Pathway figure: roGFP2 interactions with the glutathione system (adapted from Meyer and Dick 2010)
Paper: Live-cell imaging approaches for the investigation of xenobiotic-induced oxidant stress,. Phillip A. Wages, et al. Biochim Biophys Acta. ;1860(12):2802-2815. PMC5362166, Fig. 1

Caption: roGFP2 interactions with the glutathione system (adapted from Meyer and Dick 2010). Glutathione peroxidases (GPx) oxidize GSH to GSSG in response to peroxides, including H2O2 and lipid hydroperoxides (LOOHs), thus increasing the glutathione redox potential (EGSH). Abbreviations: LOH, reduced lipid oxide; Se−, reduced selenocyteine; SeOH, oxidized selenocyteine; SeSG, glutathionylated selenocysteine. In response to the increase in GSSG, one of the engineered vicinal cysteines of roGFP2 becomes S-glutathionylated by glutaredoxin (Grx). Glutathionylation in turn causes disulfide bond formation and alteration of the spectral properties of the GFP fluorophore. In the reductive pathway, Grx catalyzes the reduction of roGFP2 disulfide bonds through deglutathionylation as GSSG levels decrease and normal levels of GSH are reestablished by glutathione reductase (GR), at the expense of NADPH, causing a renormalization of EGSH. Glucose and the pentose-phosphate pathway (PPP) create NADPH, which is used by GR to reduce GSSG to GSH.
